Pathway: L-proline biosynthesis
Organism: Parvibaculum lavamentivorans (strain DS-1 / DSM 13023 / NCIMB 13966)

Class: Amino-acid biosynthesis

Sub-pathway: L-glutamate 5-semialdehyde from L-glutamate
Step 2 of 2: Gamma-glutamyl phosphate reductase, gene proA (Plav_1478), UniProt A7HT65, EC 1.2.1.41
  L-glutamate 5-semialdehyde + phosphate + NADP(+) = L-glutamyl 5-phosphate + NADPH + H(+) [RHEA:19541]
  Location: Cytoplasm
  Evidence for the pathway: by sequence model
